Drug: Rubidium chloride Rb 82 (USP)
KEGG drug D05773
Also called: Cardiogen-82 (TN)

Properties:
* Formula: RbCl
* Exact mass: 116.8871
* Mol weight: 120.92

Efficacy:
* Diagnostic aid (cardiac disease), Radioactive agent

Classification:
* Anatomical Therapeutic Chemical (ATC) classification > V VARIOUS > V09 DIAGNOSTIC RADIOPHARMACEUTICALS > V09G CARDIOVASCULAR SYSTEM > V09GX Other cardiovascular system diagnostic radiopharmaceuticals > V09GX04 Rubidium (82Rb) chloride

Comment:
* ATC code: V09GX04
* Product: D05773<US>

Cross-references:
* CAS: 132486-03-4
* PubChem: 47207434
